Source: MetaCyc pathway diagram

Processes:
1. HS- + S0 => a polysulfide + H+
2. H2 + a polysulfide => hydrogen sulfide + a polysulfide
   catalysed by: polysulfide reductase (PsrC, PsrA, PsrB) (needs or is activated by guanylyl molybdenum cofactor, a [4Fe-4S] iron-sulfur cluster, Mo2+); sulfur reductase (HydC, HydB); sulfhydrogenase II (ShyC, ShyB) (needs or is activated by a [2Fe-2S] iron-sulfur cluster, a [4Fe-4S] iron-sulfur cluster, FAD)

Pathway name: sulfur reduction II (via polysulfide)

Identifier: PWY-5364
